Candidate Homo sapiens genes, from OCR of the figure and alias matching: GDF3, NODAL, BMP4, BMP2, CRIPTO, SMAD5, SMAD1, SMAD2, SMAD3, SMAD6, SMAD7, SMAD4, TF, ID2, ID1, ID3, IDI2

Caption: The TGF-β signalling pathway in the early mouse embryo. See the text for details. TF, transcription factor.
Paper: Activin/Nodal signalling before implantation: setting the stage for embryo patterning. Costis Papanayotou, et al. Philos Trans R Soc Lond B Biol Sci. 2014 Dec 5;369(1657):20130539. PMC4216462, Figure 1
Pathway figure: TGFB signalling pathway in the early mouse embryo
